SNAI3 (Homo sapiens): relations recorded in Comparative Toxicogenomics Database
Gene-to-gene relations here were derived automatically, often by joining two papers through a shared chemical. They need not mean that one gene acts on the other.

SNAI3 has its expression controlled by TGFB1 [PMID 30165855].
SNAI3 is affected by 17beta-estradiol [PMID 30165855, 33047385]; 3-Nitrobenzanthrone [PMID 34036453]; 4-\{[(5,5,8,8-tetramethyl-5,6,7,8-tetrahydronaphthalen-2-yl)carbonyl]amino\}benzoic acid [PMID 16982809]; Arsenic [PMID 21291286, 33047385]; BKM120 [PMID 36139627]; N-methyl-4-phenylpyridinium [PMID 32870474]; Rosiglitazone [PMID 16982809]; S-(1,2-dichlorovinyl)-L-cysteine [PMID 35811015]; aflatoxin B1 [PMID 21641981]; benzo[a]pyrene [PMID 27901495]; butanal [PMID 26079696]; cadmium atom [PMID 24376830]; calcitriol [PMID 21592394]; cisplatin [PMID 27392435]; entinostat [PMID 32870474]; hydralazine [PMID 17183730]; lipopolysaccharide [PMID 35811015]; oxidopamine [PMID 32870474]; propanal [PMID 26079696]; rotenone [PMID 32870474]; silicon dioxide [PMID 25895662]; sotorasib [PMID 36139627]; testosterone [PMID 21592394]; trametinib [PMID 36139627]; valproic acid [PMID 17183730, 29154799].